MNXR136892: acyl-coa thiolase (c14:1(c5))

Reaction: cis-tetradec-4-enoate + CoA = cis-tetradec-4-enoyl-coa + H2O
Not balanced or not checked.

The same reaction in each source database:
- ModelSEED rxn12315 (acyl-coa thiolase (c14:1(c5)); C14:1(C5)-COA-THIOLASE-RXN): H2O + cis-tetradec-4-enoyl-coa = CoA + cis-tetradec-4-enoate
